Complex: Retn homohexamer complex
Species: Mus musculus
Database: CORUM
Functions: regulation of carbon utilization; regulation of carbohydrate utilization; regulation of carbohydrate metabolic process; hormone metabolic process
Purification: molecular sieving
Reference: PMID 15155948

Subunits (1):
- Retn (resistin): Resistin
